Nuclear factor erythroid 2-related factor 2 (NRF2) activation
p62-Keap1-NRF2-ARE Pathway: A Contentious Player for Selective Targeting of Autophagy, Oxidative Stress and Mitochondrial Dysfunction in Prion Diseases. Syed Zahid Ali Shah, et al. Front Mol Neurosci. 2018;11:310. PMC6180192, F1

A schematic diagram of nuclear factor erythroid 2-related factor 2 (NRF2) activation via Kelch-like ECH associated protein 1 (Keap1) and GSK-3. (A) The ligase complex Cullin 3 (Cul3) RING-box 1 (RBX1) E3 binds to the adaptor protein Keap1 via Tramtrack and Bric-a-Brac (BTB) domain. The Keap1 protein is ultimately able to interact with the Neh2 domain of NRF2 and that allows the ubiquitination and degradation of the NRF2 in the cytoplasm. (B) The electrophilic compounds modify the specific sensors known as the Cys sensor residues located on Keap1, leading to various conformational alterations that prevent NRF2 ubiquitination. Finally, NRF2 is accumulated and translocated to the nucleus, and a dimer is formed with the small musculoaponeurotic fibrosarcoma proteins (sMaf) to bind the antioxidant response element protein (ARE) regions in the DNA and mediate the upregulation of its target genes. (C) Alternatively, the NRF2 is activated via Glycogen synthase kinase-3 (GSK-3). The adaptor protein known as beta-transducin repeat containing protein (β-TrCP) binds to the complex of SCF ubiquitin ligase. Then, the GSK-3 protein phosphorylates NRF2 at the Neh6 domain. The phosphorylated form of NRF2 is predictable by the β-TrCP complex, which targets it for ultimate degradation. (D) Various signaling pathways, such as the PI3K/Akt pathway, are able to phosphorylate the GSK-3 protein and disrupt its activity, hence allowing the accumulation of NRF2.

Candidate Homo sapiens genes, from OCR of the figure and alias matching: KEAP1, RBX1, CS, SKP1
Candidate Mus musculus genes, from OCR of the figure and alias matching: Keap1, Rbx1, 106821731, Cs, Skp1
